JUN: pathway-derived functional interactions
Reactome functional interaction network. Organism: Homo sapiens.

JUN acts on [activation, catalysis, inhibition] MAPK9.
JUN acts on [activation, expression control, inhibition] NFIC.
JUN acts on [activation, same complex, shared input] BATF3.
JUN acts on [activation, same reaction] ELK1.
JUN acts on [expression control, same complex, same reaction, shared input] ETS1.
JUN acts on [expression control, same complex, shared input] ARID1A, ATF3, JUND.
JUN acts on [expression control, same reaction] IFNAR1.
JUN acts on [expression control] ABCA1, ABCB1, ABL1, ADAM9, AFAP1L2, AIFM3, AIRE, AJUBA, ALDOA, ANKRD1, ANXA1, ANXA2, APP, ARHGAP24, ASXL1, ATP8B1, AVP, BCHE, BCL2L13, BCR, BDKRB1, BRCA1, BRD2, BUD31, CARD6, CBX5, CCL2, CCL5, CCL7, CCN2, CCND1, CCR5, CCR7, CD163, CD4, CD69, CD80, CDKN1A, CHGA, CHMP3, CLU, CNTN1, COL1A1, COL1A2, COL4A2, CREB5, CRKL, CSPG4, CSTB, CTSH, CXCR4, CYCS, CYP11A1, CYP19A1, CYP27B1, DAB2, DBH, DCN, DDAH1, DDAH2, DDIT3, DDX47, DEFB104A, DKK1, DMD, DPYSL3, DUSP1, EAF2, EBF1, ECD, EDN1, EHHADH, EIF4G2, ELN, EMP1, EMP3, ENPP2, ERBB3, ERCC1, ERG, ESM1, ETV4, F3, FABP3, FANK1, FGFBP1, FHL2, FN1, FOXA2, FOXF1, FOXL1, GAPDH, GBA1, GJA1, GM2A, GNLY, GNRH1, GNRHR, GREM1, GYG1, H1-3, H1-5, H2AC4, H2AC6, HAMP, HCLS1, HIRA, HLF, HOXB9, HSP90AB1, HSPA1B, HSPA5, ICAM1, ID1, IER3, IFNB1, IGF1, IKZF3, IL12B, IL24, IL5, IL7, IRF4, IRF8, ITGAX, ITGB1BP1, ITPR1, IVL, KATNB1, KCNN3, KDM5B, KLF1, KLF6, KMT2E, KRT16, LAMA4, LATS1, LBP, LENEP, LEPR, LGR5, LIMS1, LMNA, LMO2, LMO7, LOX, LRRC32, LTBP2, MACC1, MAFK.
JUN acts on [expression control] MAGEA12, MAT2A, MBIP, ME2, MED15, MGP, MMP12, MMP13, MMP2, MMP3, MMP7, MMP9, MT1A, MTCH1, MYC, MYO16, NANOS3, NCKAP1, NEK6, NFE2, NGF, NOL3, NOP53, NOS2, NOTCH3, NPPA, NPY, NRAS, NTF3, NTS, NUP214, OXT, OXTR, PASD1, PCDHB11, PDE5A, PDGFRA, PDGFRB, PDHA1, PDYN, PENK, PHF19, PICALM, PLAT, PMF1, POLD2, POU1F1, PPP1R15A, PPP1R15B, PPP2R5B, PPP2R5C, PRAME, PRKCB, PRMT1, PSORS1C2, PTGDS, PTGER4, PTGS1, PTPRB, PTX3, QKI, RBCK1, RBPJ, RELB, RHBDF1, RTL10, RTN4, S100A10, SDCBP2, SDF2L1, SELE, SERPINB2, SERPINE1, SFRP1, SFTPA1, SFTPD, SGPP1, SLC38A6, SLC3A2, SLC40A1, SLC6A2, SLC7A11, SNX5, SOD1, SPI1, SPRR1A, SPRR1B, SPRR2A, SPRR3, STK40, STRN3, SUB1, SULT2B1, TBX2, TBX4, TCF12, TCIRG1, TFF1, TFPI2, TFRC, TGFB1, THAP7, TIMP1, TIMP2, TLR4, TM4SF1, TNC, TNF, TNFAIP1, TNFAIP3, TNFAIP6, TNFRSF10A, TNFRSF10B, TNFRSF1A, TNNC1, TOX2, TRIB1, TSHB, TWF2, TXN, UBE2L3, UBQLN1, UGT2B17, VCAM1, VEGFA, VIP, ZBTB21, ZC3H4, ZEB1, ZKSCAN2, ZNF131, ZNF217, ZNF280A, ZNF280B, ZNF280D, ZNF335, ZNF438, ZNF460, ZNF593, ZNF595, ZNF620, ZNF669, ZNF718, ZSCAN31.
JUN acts on and is acted on by [activation, expression control, same complex, shared input] PPARA.
JUN acts on and is acted on by [activation, expression control, same reaction] MAPK1.
JUN acts on and is acted on by [activation, expression control] LPAR1.
JUN acts on and is acted on by [expression control, same complex, same reaction, shared input] SMAD4.
JUN acts on and is acted on by [expression control, same complex, shared input] ETS2.
JUN acts on and is inhibited (-) by [activation, expression control, inhibition, shared input] CREM.
JUN acts on and is inhibited (-) by [activation, inhibition, same complex, same reaction, shared input] NR3C1, STAT4.
JUN acts on and is inhibited (-) by [activation, inhibition, same complex, shared input] EGR2.
JUN acts on and is inhibited (-) by [activation, inhibition, same reaction] HDAC1.
JUN acts on and is inhibited (-) by [activation, inhibition, shared input] FOXP3.
JUN acts on and is inhibited (-) by [activation, inhibition] EGR3, KCNIP3, NFIA, NFIB, RNF128, TXLNG.
JUN acts on and is inhibited (-) by [expression control, inhibition, same complex, shared input] FOSL1.
JUN inhibits (-) and is acted on by [activation, expression control, inhibition, same complex, shared input] ATF2.
JUN inhibits (-) and is acted on by [activation, expression control, inhibition] EGR1.
JUN inhibits (-) and is acted on by [activation, inhibition, same complex, same reaction] CREBBP.
JUN inhibits (-) and is acted on by [activation, inhibition] CITED2, MAF1, MED1, NR2F1, PPARGC1A, RXRA, SRA1.
JUN is acted on by [activation, catalysis] MAPK10.
JUN is acted on by [activation, expression control, inhibition, same complex, same reaction, shared input] TP53.
JUN is acted on by [activation, expression control, inhibition] NR0B2.
JUN is acted on by [activation, same reaction] MAPK3.
JUN is acted on by [activation] B2M, BTK, CD247, CD3D, CD3E, CD3G, CD8A, CD8B, CDK4, HLA-A, ILK, LPAR2, LPAR3, MAPK14, NKD1, SDC2, TRAV3, TRB.
JUN is acted on by [catalysis] CDK5, CDK5R1.
JUN is acted on by [expression control, same complex, same reaction, shared input] ESR1, SMAD3, SP1.
JUN is acted on by [expression control, same complex, shared input] CREB1.
JUN is acted on by [expression control, same reaction] STAT3.
JUN is acted on by [expression control] ATF1, BCL6, ESR2, KCNH2, MEF2A, PGR, RARB, REL, STAT1.
JUN is functionally linked, without direction, to [activation, catalysis, inhibition] MAPK8.
JUN is functionally linked, without direction, to [activation, expression control, inhibition, same complex, same reaction, shared input] FOS.
JUN is functionally linked, without direction, to [activation, inhibition, shared input] PPARG.
JUN is functionally linked, without direction, to [activation, inhibition] GSK3B.
JUN is functionally linked, without direction, to [predicted, same complex, same reaction, shared input] RELA.
JUN is functionally linked, without direction, to [predicted, same complex, shared input] CEBPA, KAT2B, NFE2L2.
JUN is functionally linked, without direction, to [same complex, same reaction, shared input] ARNT, CEBPB, COPS5, EP300, FOXA1, GATA2, GATA3, POLR2, POU2F1, TRIP6.
JUN is functionally linked, without direction, to [same complex, same reaction] ACTB.
JUN is functionally linked, without direction, to [same complex, shared input] ASH2L, BAG1, CRTC1, CTNNB1, DPY30, DVL3, ETV5, FOSB, FOSL2, GTF2A1, GTF2B, GTF3A, H3-3A, H3C1, H3C15, H4C1, HSF2, IRF-1, IRF2, IRF3, IRF7, JUNB, KDM6A, KMT2C, KMT2D, MAFB, NCOA6, PAGR1, PAXIP1, RB1, RBBP5, SMARCC2, TCF7L2, WDR5.
JUN is functionally linked, without direction, to [same complex] NCOA3, POLR2A, POLR2B, POLR2C, POLR2D, POLR2E, POLR2F, POLR2G, POLR2H, POLR2I, POLR2J, POLR2K, POLR2L.
JUN is functionally linked, without direction, to [same reaction] AR, CHD3, CHD4, HDAC2, HDAC3, HDAC5, HDAC7, HIF1A, IFNA1, IFNA10, IFNA14, IFNA16, IFNA17, IFNA2, IFNA21, IFNA4, IFNA5, IFNA6, IFNA7, IFNA8, IFNAR2, MBD3, MECOM, MEF2B, MEF2C, MEF2D, MTA1, MTA2, MTA3, NR2E1, PRKCQ, RBBP4, RBBP7, SALL4, SMAD2, SNAI1, SNAI2, TBX21.
JUN is inhibited by (-) [inhibition, same complex, same reaction, shared input] NFATC1, NFATC2, NFATC3.
JUN is inhibited by (-) [inhibition] ASPH, CSNK2A1, FCER1A, FCER1G, HOXA7, IGHE, LYN, MS4A2, NOTCH1, SYK.